Cob(II)alamin <=> Aquacob(III)alamin
KEGG reaction R00097

Equation:
Cob(II)alamin <=> Aquacob(III)alamin

Compounds:
* Cob(II)alamin (C00541, C62H88CoN13O14P)
* Aquacob(III)alamin (C00992, C62H90CoN13O15P)

Substrate-product pairs:
* Cob(II)alamin / Aquacob(III)alamin (RC00220)

Pathways:
* Porphyrin metabolism (map00860)
* Metabolic pathways (map01100)

Comment:
* no specific enzyme
